EC 2.4.1.19: cyclomaltodextrin glucanotransferase (BRENDA) (part 2 of 18)
Reaction: Cyclizes part of a (1->4)-alpha-D-glucan chain by formation of a (1->4)-alpha-D-glucosidic bond

Protein (continued):
- B-3103; Alkalihalobacillus alcalophilus B-3103 [Abelyan 2002]
- B-4006; Geobacillus stearothermophilus, Geobacillus stearothermophilus B-4006 [Abelyan 2002]
- B-4025; Bacillus licheniformis B-4025 [Abelyan 2002]
- B-4025; BIO-9m; Bacillus licheniformis [Abelyan 2002]
- B. sp. var. alkalophilus No. 38-2, ATCC 21783; Niallia circulans [Nakamura 1976, Kato 1984, Maekelae 1988, Fujita 1990, Akimaru 1991, Tomita 1993, Nakamura 1994]
- B. sp. var. alkalophilus No. 38-2, ATCC 21783; C31; ATCC 9995; Niallia circulans [Pongsawasdi 1988]
- B. sp. var. alkalophilus No. 38-2, ATCC 21783; no. 8; Niallia circulans [Fujiwara 1992b, Tonkova 1998]
- B. sp. var. alkalophilus No. 38-2, ATCC 21783; no. 8; E 192; ATCC 9995; Niallia circulans [Bovetto 1992a]
- B1001; Thermococcus sp. B1001 [Tachibana 1999, Yamamoto 1999]
- B1018; Bacillus sp. (in: Bacteria) B1018 [Nakamura 1994]
- BA-4229; Alkalihalobacillus alcalophilus BA-4229 [Abelyan 2002]
- BA-4229; B-3103; Alkalihalobacillus alcalophilus [Abelyan 2002]
- BE101; Bacillus sp. (in: Bacteria), Bacillus sp. (in: Bacteria) BE101 [Doukyu 2003]
- BIO-12H, BIO-13H; Salimicrobium halophilum, Salimicrobium halophilum BIO-12H BIO-13H [Abelyan 2002]
- BIO-13m; Weizmannia coagulans, Weizmannia coagulans BIO-13m [Abelyan 2002]
- BIO-2m; Paenibacillus macerans, Paenibacillus macerans BIO-2m [Abelyan 2002]
- BIO-3m; Niallia circulans, Niallia circulans BIO-3m [Abelyan 2002]
- BIO-9m; Bacillus licheniformis BIO-9m [Abelyan 2002]
- C31; Niallia circulans C31 [Pongsawasdi 1988]
- CCTCCM 203062; Paenibacillus macerans, Paenibacillus macerans JFB05-01 [Li 2009c]
- DF9; Niallia circulans, Niallia circulans DF9 [Ferrarotti 1996]
- DSM9948; Salipaludibacillus agaradhaerens DSM 9948 [Qi 2005]
- E 192; Niallia circulans E 192, Niallia circulans [Bovetto 1992a, Bovetto 1992b, Villette 1993]
- EM1; Thermoanaerobacterium thermosulfurigenes, Thermoanaerobacterium thermosulfurigenes EM1 [Tonkova 1998, Yamamoto 1999, Rashid 2002]
- EMBL database accession number; B1001; Thermococcus sp. [Tachibana 1999]
- ET1; Geobacillus stearothermophilus, Geobacillus stearothermophilus ET1 [Chung 1998, Lee 2002]
- ET1; NO2; Geobacillus stearothermophilus [Lee 2002]
- G-825-6; Bacillus sp. (in: Bacteria), Bacillus sp. (in: Bacteria) G-825-6 [Hirano 2005]
- G1; Bacillus sp. (in: Bacteria), Bacillus sp. (in: Bacteria) G1 [Sian 2004]
- Ha3-3-2/ATCC 39612; Bacillus sp. (in: Bacteria), Bacillus sp. (in: Bacteria) Ha3-3-2 / ATCC 39612 [Nomoto 1986, Pongsawasdi 1988]
- IAM1243; Paenibacillus macerans, Paenibacillus macerans IAM1243 [Maekelae 1988, Fujiwara 1992b, Tonkova 1998, Jeang 2005]
- IFO3490 (NRRL B-388); Paenibacillus macerans [Kitahata 1974, Fujiwara 1992a]
- IFO3490 (NRRL B-388); ATCC 8514; IAM1243; Paenibacillus macerans [Tonkova 1998]
- INMIA 1919; Bacillus sp. (in: Bacteria) INMIA 1919 [Tonkova 1998]
- INMIA A7/1; Bacillus sp. (in: Bacteria) INMIA A7/1 [Tonkova 1998]
- INMIA T4; Bacillus sp. (in: Bacteria) INMIA T4 [Tonkova 1998]
- INMIA t6; Bacillus sp. (in: Bacteria) INMIA t6 [Tonkova 1998]
- INMIA t6; INMIA T4; INMIA 1919; 1011; AL-6; INMIA A7/1; Bacillus sp. (in: Bacteria) [Tonkova 1998]
- INMIA-3849; Salimicrobium halophilum, Salimicrobium halophilum INMIA-3849 [Tonkova 1998]
- IT25; Bacillus sp. (in: Bacteria), Bacillus sp. (in: Bacteria) IT25 [Aoki 1987]
- LS-3C; Salipaludibacillus agaradhaerens LS-3C [Qi 2005]
- M5; Klebsiella pneumoniae, Klebsiella pneumoniae M5 [Bender 1977]
- N2; Geobacillus stearothermophilus, Geobacillus stearothermophilus N2 [Tonkova 1998]
- NA-1; Bacillus subtilis, Bacillus subtilis NA-1 [Fujiwara 1992b]
- NCIMB 13123; Bacillus cereus, Bacillus cereus NCIMB 13123 [Tonkova 1998]
- NO2; Geobacillus stearothermophilus NO2 [Fujiwara 1992a, Fujiwara 1992b, Lee 2002]
- NO2; TC-91; Geobacillus stearothermophilus [Fujiwara 1992a]
- No. 5 strain; Bacillus sp. (in: Bacteria), Bacillus sp. (in: Bacteria) 5 [Kitahata 1974]
- No5; Priestia megaterium, Priestia megaterium No5 [Bender 1977, Park 1998, Tonkova 1998]
- ST-12K; Paenibacillus illinoisensis, Paenibacillus illinoisensis ST-12K [Doukyu 2003]
- TC-60; Geobacillus stearothermophilus, Geobacillus stearothermophilus TC-60 [Akimaru 1991]
- TC-91; Geobacillus stearothermophilus TC-91, Geobacillus stearothermophilus [Fujiwara 1992a, Shibuya 1993]
- Tac-3554; Thermoactinomyces vulgaris, Thermoactinomyces vulgaris Tac-3554 [Abelyan 2002]
- alkalophilic strain 1-1; alkalophilic strain 1011; alkalophilic strain 17-1; alkalophilic strain 20RF; alkalophilic strain 38-2; alkalophilic strain 8SB; alkalophilic strain A2-5a; alkalophilic strain G-825-6; alkalophilic strain I-5; strains B1018, BL-31, G1, KC201, and TS1-1, and the alkalophilic strains 1-1, 17-1, 38-2, 1011, 8SB, 20RF, A2-5a, G-825-6, and I-5; Bacillus sp. (in: Bacteria) [Leemhuis 2010]
- alkalophilic strain 41, isolated from soybean-soil culture; Lysinibacillus sphaericus [Moriwaki 2009]
- alkalophilic strain 5119; Cytobacillus firmus [Savergave 2008]
- alkalophilic strain ATCC 21595; Bacillus sp. (in: Bacteria) [Kuo 2009]
- formerly Aeromonas macerans; Paenibacillus macerans [Akimaru 1991]
- formerly Klebsiella pneumoniae M5a1; Klebsiella oxytoca [Bender 1977, Akimaru 1991, Fujiwara 1992a, Fujiwara 1992b, Tomita 1993, Ferrarotti 1996]
- gene cgt; Bacillus sp. (in: Bacteria), Bacillus sp. (in: Bacteria) G1 [Lo 2009]
- hog; Sus scrofa [DePinto 1968]
- human; Homo sapiens [DePinto 1968]
- i.e. Geobacillus stearothermophilus, strain NO2; Geobacillus stearothermophilus [Leemhuis 2010]
- i.e. Paenibacillus macerans; Paenibacillus macerans [Leemhuis 2010]
- isolated from Brazilian oat soil; Cytobacillus firmus, Cytobacillus firmus 7b [Moriwaki 2007]
- no. 8; Niallia circulans 8, Niallia circulans [Bovetto 1992a, Bovetto 1992b, Fujiwara 1992a, Fujiwara 1992b, Tonkova 1998, Yamamoto 1999]
- no. 8; E 192; Niallia circulans [Bovetto 1992b]
- no. 9605; Brevibacterium sp., Brevibacterium sp. 9605 [Tachibana 1999, Doukyu 2003]
- no.313; Bacillus subtilis, Bacillus subtilis 313 [Fujita 1990, Akimaru 1991]
- pv. campestris; Xanthomonas campestris [Qi 2005]
- pv. citri; Xanthomonas axonopodis [Qi 2005]
- recombinant; Evansella clarkii, Paenibacillus macerans [Akita 2004, Kim 2005]
- recombinantly expressed in Escherichia coli; Paenibacillus macerans [Rha 2005]
- sp. nov. C-1400; Bacillus ohbensis [Tonkova 1998]
- strain ATCC 53627; Thermoanaerobacter sp. [Kelly 2009]
- strain ATCC 8517; Paenibacillus macerans [Yoon 2009]
- strain strain JFB05-01; Paenibacillus macerans [Li 2009a]
- strains 290-3, 7B, NCIM 5119 and no. 37; Cytobacillus firmus [Leemhuis 2010]
- strains 501, ATCC 53627, and P4; Thermoanaerobacter sp. [Leemhuis 2010]
- strains 8, 251, A11, and DF 9R; Niallia circulans [Leemhuis 2010]
- strains BC8 and BC251; Niallia circulans [Kelly 2009]
- strains BT01, C36, RB01, and T16; Paenibacillus sp. [Leemhuis 2010]
- strains RSA19 and MC22.13; Paenibacillus graminis [Vollu 2008]
- thermotolerant strain T16 isolated from hot spring soil in northern Thailand; Paenibacillus sp. [Charoensakdi 2007]
- var. alkalophilus; Cytobacillus firmus [Lee 2003]
- xw-6-66 W8CJT2; Paenibacillus sp. [Li 2017b]
- A0A097CPM3; Niallia circulans, Niallia circulans STB01 [Chen 2018]
- A3F9M7; Bacillus sp. (in: Bacteria), Bacillus sp. (in: Bacteria) BL-31 [Go 2007]
- amyA (P26827); Thermoanaerobacterium thermosulfurigenes [Qi 2005]
- amyA (P26827) (amyA (P26827): EMBL database accession number); Thermoanaerobacterium thermosulfurigenes [Tachibana 1999]
- B1VC16 (gene cgtase); Paenibacillus pabuli, Paenibacillus pabuli US132 [Jemli 2008]
- B1VC16 (isolated from a Tunisian soil); Paenibacillus pabuli, Paenibacillus pabuli US132 [Jemli 2007]
- C4MH58; Niallia circulans, Niallia circulans DF 9R [Costa 2009]
- cgt (O30565); Brevibacillus brevis, Brevibacillus brevis CD162 [Qi 2005]
- cgt (O52766); Paenibacillus macerans [Han 2013a]
- cgt (O52766) (IAM1243); Paenibacillus macerans, Paenibacillus macerans IAM1243 [Rimphanitchayakit 2005]
- cgt (P05618); Bacillus sp. (in: Bacteria) 1011 [Qi 2005]
- cgt (P05618) (alkalophilic, strain A2-5a); Bacillus sp. (in: Bacteria) [Kelly 2009]
- cgt (P08704); Klebsiella oxytoca, Klebsiella oxytoca M5a1 [Rashid 2002, Qi 2005]
- cgt (P17692); Bacillus sp. (in: Bacteria) 1018 [Qi 2005]
- cgt (P27036); Bacillus ohbensis [Qi 2005]
- cgt (P30921); Bacillus sp. (in: Bacteria) 17.1 [Qi 2005]
- cgt (P30921) (strain 38.2); Bacillus sp. (in: Bacteria) 38-2 [Qi 2005]
- cgt (P31746) (1011; cgt (P31746): NBRF database accession number); Bacillus sp. (in: Bacteria) [Tachibana 1999]
- cgt (P31747); Bacillus sp. (in: Bacteria) 6.6.3 [Qi 2005]
- cgt (P31797); Geobacillus stearothermophilus, Geobacillus stearothermophilus NO2 [Rashid 2002, Qi 2005, Kelly 2009, Tao 2020]
- cgt (P31797) (NO2; cgt (P31797): NO2, gene cgt-1, nucleotide sequence accession number; cgt (P31797): NO2 gene cgt-5, nucleotide sequence accession number; cgt (P31797): NO2 gene cgt-232, nucleotide sequence accession number); Geobacillus stearothermophilus [Fujiwara 1992b]
- cgt (P31797) (cgt (P31797): NBRF database accession number); Geobacillus stearothermophilus [Tachibana 1999]
- cgt (P43379); Niallia circulans, Niallia circulans 251, Niallia circulans STB01 [Lee 2002, Rashid 2002, Qi 2005, Li 2016b, Huang 2016]
- cgt (P43379) (B. sp. var. alkalophilus No. 38-2, ATCC 21783); Niallia circulans [Rashid 2002]
- cgt (Q8L3E0); Evansella clarkii, Evansella clarkii 7384 [Qi 2005]
- cgtA (P14014); Bacillus licheniformis [Qi 2005]
- cgtA (P14014) (NBRF database accession number); Bacillus licheniformis [Tachibana 1999]
- cgtA (Q9UWN2); Thermococcus sp., Thermococcus sp. B1001 [Qi 2005]
- cgtA (Q9UWN2) (B1001; cgtA (Q9UWN2): B1001); Thermococcus sp., Thermococcus sp. B1001 [Rashid 2002]
- cgtA (Q9UWN2) (B1001; cgtA (Q9UWN2): B1001, DNA sequence of CGTase gene, EMBL/GenBank/DDBJ database accession No.); Thermococcus sp. [Yamamoto 1999]
- cgtM (P04830); Paenibacillus macerans [Han 2020, Koh 2016]
- cgtM (P04830) (IFO3490 (NRRL B-388); IAM1243; cgtM (P04830): IFO3490, gene cgtM, nucleotide sequence accession number); Paenibacillus macerans [Fujiwara 1992b]
- cgtM (P04830) (cgtM (P04830): NBRF database accession number); Paenibacillus macerans [Tachibana 1999]
- cgtS (Q25CB6); Bacillus sp. G-825-6 [Sonnendecker 2019b]
- O82984; Bacillus sp. (in: Bacteria) A2-5a [Qi 2005]
- O82984, cgt (P05618), cgt (P17692), cgt (P30921), cgt (P31747), Q59239 (cgt (P30921): strain 38.2); Bacillus sp. (in: Bacteria) [Qi 2005]
- P30920; Niallia circulans 8, Niallia circulans, Niallia circulans 251 [Qi 2005, Kelly 2008b]
- P30920 (strain ATCC 21783); Niallia circulans [Vassileva 2007]
- P30920, cgt (P43379), Q9F5W3; Niallia circulans [Qi 2005]
- P31835; Paenibacillus macerans, Paenibacillus macerans LMD24.10 [Rashid 2002, Qi 2005, Vollu 2008, Son 2008]
- Q197W1; Bacillus sp. N-227 [Wang 2017]
- Q3HUR2 (DSM3638, gene pfcgt); Pyrococcus furiosus [Lee 2007]
- Q53I75; Haloferax mediterranei [Bautista 2012]
- Q59239; Bacillus sp. (in: Bacteria) KC201 [Qi 2005]
- Q5U9V9; Bacillus sp. (in: Bacteria), Bacillus sp. (in: Bacteria) G1 [Goh 2012a, Goh 2012b]
- Q5U9W0 (TS1-1); Bacillus sp. (in: Bacteria), Bacillus sp. (in: Bacteria) TS1-1 [Rahman 2006]
- Q6S3E3; Bacillus sp. (in: Bacteria), Bacillus sp. (in: Bacteria) I-5 [Koo 2015]
- Q7X3T0 (DSM8721); Salipaludibacillus agaradhaerens DSM 8721 [Qi 2005]
- Q7X3T0 (LS-3C; DSM9948; Q7X3T0: DSM8721); Salipaludibacillus agaradhaerens [Qi 2005]
- Q8RMG0; Nostoc sp., Nostoc sp. 9229 [Qi 2005]
- Q9F5W3; Niallia circulans A11 [Qi 2005]
- Q9F5W3 (A11); Niallia circulans, Niallia circulans A11 [Rimphanitchayakit 2005]
- S5ZJ19; Paenibacillus macerans, Paenibacillus macerans 602-1 [Yue 2013]
- TK2172 (Q8X268); Thermococcus kodakarensis [Qi 2005]
- TK2172 (Q8X268) (KOD1, UniProt accession No. Q8X268); Thermococcus kodakarensis [Rashid 2002]

Reaction and mechanism:
- alpha-D-glucopyranosyl-(1-4)-alpha-D-glucopyranosyl-(1-4)-alpha-D-glucopyranosyl-(1-4)-alpha-D-glucopyranosyl-(1-4)-alpha-D-glucopyranosyl-(1-4)-alpha-D-glucopyranosyl-(1-4)-alpha-D-glucopyranose = alpha-cyclodextrin + alpha-D-glucose (reaction in four steps via cyclization, disproportionation, hydrolysis, and coupling. The second step of the reaction involves the transfer of the covalently bound saccharide to an acceptor molecule); Thermoanaerobacterium thermosulfurigenes [Kelly 2008a]

Natural substrates and products:
- CGTase can hydrolyze glucan chains, e.g. starch, in a manner similar to alpha-amylases, but differs in its ability to form cyclodextrins as reaction products. Cyclodextrins are formed from starch molecules through intramolecular transglycosylation, i.e. cyclization, and can be made up of 6 to 8 glucan residues, alpha-, beta-, and gamma-cyclodextrin, respectively. The enzyme is multifunctional; Paenibacillus campinasensis, Paenibacillus campinasensis H69-3 [Alves-Prado 2007]
- CGTase catalyzes the transfer of dextrin units from cyclodextrins or longer dextrins to polyols, such as glycerol, sugars, and flavonoids; Geobacillus stearothermophilus [Zhao 2008]
- CGTase is an extracellular enzyme capable of converting starch or starch derivatives into cyclodextrins through an intramolecular transglycosylation reaction. Cyclodextrins are cyclic, nonreducing oligoglucopyranose molecules linked via alpha(1,4)-glycosidic bonds; Paenibacillus macerans, Paenibacillus macerans JFB05-01 [Li 2010a]
- CGTases produce a mixture of cyclodextrins from starch consisting of 6 alpha, 7 beta, or 8 gamma glucose units, specificity, overview; Klebsiella pneumoniae, Niallia circulans, Thermoanaerobacterium thermosulfurigenes, Thermococcus sp., Thermoanaerobacter sp., Geobacillus stearothermophilus, Anaerobranca gottschalkii, Bacillus sp. (in: Bacteria), Thermococcus sp. B1001, Geobacillus stearothermophilus NO2, Thermoanaerobacterium thermosulfurigenes EM1, Klebsiella pneumoniae M5a1 [Kelly 2009]
- cyclodextrin glucanotransferases produce a mixture of cyclic alpha-(1,4)-linked oligosaccharides, cyclodextrins, from starch. The enzyme from Anaerobranca gottschalkii produces alpha-cyclodextrins; Anaerobranca gottschalkii [Leemhuis 2010]
- cyclodextrin glucanotransferases produce a mixture of cyclic alpha-(1,4)-linked oligosaccharides, cyclodextrins, from starch. The enzyme from Bacillus agaradhaerens produces beta-cyclodextrins; Salipaludibacillus agaradhaerens, Salipaludibacillus agaradhaerens LS-3C [Leemhuis 2010]
- cyclodextrin glucanotransferases produce a mixture of cyclic alpha-(1,4)-linked oligosaccharides, cyclodextrins, from starch. The enzyme from Bacillus clarkii produce beta-cyclodextrins, except for strain 290-3 that also produces gamma-cyclodextrins; Cytobacillus firmus [Leemhuis 2010]
- cyclodextrin glucanotransferases produce a mixture of cyclic alpha-(1,4)-linked oligosaccharides, cyclodextrins, from starch. The enzyme from Bacillus clarkii produces 80% gamma-cyclodextrins with an overall conversion of starch into cyclodextrins of 14%; Evansella clarkii, Evansella clarkii 7384 [Leemhuis 2010]
- cyclodextrin glucanotransferases produce a mixture of cyclic alpha-(1,4)-linked oligosaccharides, cyclodextrins, from starch. The enzyme from Bacillus clarkii produces alpha- and beta-cyclodextrins; Geobacillus stearothermophilus, Geobacillus stearothermophilus ET1 [Leemhuis 2010]
- cyclodextrin glucanotransferases produce a mixture of cyclic alpha-(1,4)-linked oligosaccharides, cyclodextrins, from starch. The enzyme from Bacillus clarkii produces beta-cyclodextrins; Alkalihalobacillus clausii, Alkalihalobacillus clausii E16 [Leemhuis 2010]
- cyclodextrin glucanotransferases produce a mixture of cyclic alpha-(1,4)-linked oligosaccharides, cyclodextrins, from starch. The enzyme from Bacillus lichenifoormis produces alpha- and beta-cyclodextrins; Bacillus licheniformis [Leemhuis 2010]
- cyclodextrin glucanotransferases produce a mixture of cyclic alpha-(1,4)-linked oligosaccharides, cyclodextrins, from starch. The enzyme from Bacillus macerans produces alpha-cyclodextrins; Paenibacillus macerans [Leemhuis 2010]
- cyclodextrin glucanotransferases produce a mixture of cyclic alpha-(1,4)-linked oligosaccharides, cyclodextrins, from starch. The enzyme from Bacillus megaterium produces beta-cyclodextrins; Priestia megaterium [Leemhuis 2010]
- cyclodextrin glucanotransferases produce a mixture of cyclic alpha-(1,4)-linked oligosaccharides, cyclodextrins, from starch. The enzyme from Bacillus obhensis produces beta-cyclodextrins; Bacillus ohbensis [Leemhuis 2010]
- cyclodextrin glucanotransferases produce a mixture of cyclic alpha-(1,4)-linked oligosaccharides, cyclodextrins, from starch. The enzyme from Bacillus strains produce beta-cyclodextrins, strain G-825-6 also produces alpha-cyclodextrins; Bacillus sp. (in: Bacteria), Bacillus sp. (in: Bacteria) KC201, Bacillus sp. (in: Bacteria) TS1-1, Bacillus sp. (in: Bacteria) BL-31, Bacillus sp. (in: Bacteria) B1018, Bacillus sp. (in: Bacteria) G1 [Leemhuis 2010]
- cyclodextrin glucanotransferases produce a mixture of cyclic alpha-(1,4)-linked oligosaccharides, cyclodextrins, from starch. The enzyme from Brevibacillus brevis produces beta-cyclodextrins; Brevibacillus brevis, Brevibacillus brevis CD162 [Leemhuis 2010]
- cyclodextrin glucanotransferases produce a mixture of cyclic alpha-(1,4)-linked oligosaccharides, cyclodextrins, from starch. The enzyme from Geobacillus stearothermophilus produces beta-cyclodextrins; Geobacillus stearothermophilus, Geobacillus stearothermophilus ET1 [Leemhuis 2010]
- cyclodextrin glucanotransferases produce a mixture of cyclic alpha-(1,4)-linked oligosaccharides, cyclodextrins, from starch. The enzyme from Klebsiella pneumoniae produces alpha-cyclodextrins; Klebsiella pneumoniae, Klebsiella pneumoniae M5a1 [Leemhuis 2010]
- cyclodextrin glucanotransferases produce a mixture of cyclic alpha-(1,4)-linked oligosaccharides, cyclodextrins, from starch. The enzyme from Paenibacillus campinasensis produces beta-cyclodextrins; Paenibacillus campinasensis, Paenibacillus campinasensis H69-3 [Leemhuis 2010]
- cyclodextrin glucanotransferases produce a mixture of cyclic alpha-(1,4)-linked oligosaccharides, cyclodextrins, from starch. The enzyme from Paenibacillus graminis produces alpha- and beta-cyclodextrins; Paenibacillus graminis, Paenibacillus graminis NC22.13 [Leemhuis 2010]
- cyclodextrin glucanotransferases produce a mixture of cyclic alpha-(1,4)-linked oligosaccharides, cyclodextrins, from starch. The enzyme from Paenibacillus illinoisensis produces beta-cyclodextrins; Paenibacillus illinoisensis, Paenibacillus illinoisensis ST-12 K [Leemhuis 2010]
- cyclodextrin glucanotransferases produce a mixture of cyclic alpha-(1,4)-linked oligosaccharides, cyclodextrins, from starch. The enzyme from Paenibacillus pabuli produces beta-cyclodextrins; Paenibacillus pabuli, Paenibacillus pabuli US132 [Leemhuis 2010]

References:
[DePinto 1968] DePinto, J.A.; Campbell, L.L. Purification and properties of the amylase of Bacillus macerans (1968), Biochemistry, 7, 114-120.
[Kitahata 1974] Kitahata, S.; Tsuyama, N.; Okada, S. Purification and some properties of cyclodextrin glycosyltransferase from a strain of Bacillus species (1974), Agric. Biol. Chem., 38, 387-393.
[Nakamura 1976] Nakamura, N.; Horikoshi, K. Purification and properties of neutral-cyclodextrin glycosyl-transferase of an alkalophilic Bacillus sp. (1976), Agric. Biol. Chem., 40, 1785-1791.
[Bender 1977] Bender, H. Cyclodextrin glucanotransferase from Klebsiella pneumoniae. 1. Formation, purification and properties of the enzyme from Klebsiella pneumoniae M 5 al (1977), Arch. Microbiol., 111, 271-282.
[Kato 1984] Kato, T.; Horikoshi, K. Immobilzed cyclomaltodextrin glucanotransferase of an alkalophilic Bacillus sp. No. 38-2 (1984), Biotechnol. Bioeng., 26, 595-598.
[Nomoto 1986] Nomoto, M.; Chen, C.C.; Sheu, D.C. Purification and characterization of cyclodextrin glucanotransferase from an alkalophilic bacterium of Taiwan (1986), Agric. Biol. Chem., 50, 2701-2707.
[Aoki 1987] Aoki, H.; Yao, D.; Misawa, M. Production and characterization of a thermostable bacterial cyclodextrin glycosyltransferase (1987), Prog. Biotechnol., 3, 81-93.
[Maekelae 1988] Maekelae, M.; Mattsson, P.; Schinina, M.E.; Korpela, T. Purification and properties of cyclomaltodextrin glucanotransferase from an alkalophilic Bacillus (1988), Biotechnol. Appl. Biochem., 10, 414-427.
[Pongsawasdi 1988] Pongsawasdi, P.; Yagisawa, M. Purification and properties of cyclomaltodextrin glucanotransferase from Bacillus circulans (1988), Agric. Biol. Chem., 52, 1099-1103.
[Fujita 1990] Fujita, Y.; Tsubouchi, H.; Inagi, Y.; Tomita, K.; Ozaki, A.; Nakanishi, K. Purification and properties of cyclodextrin glycosyltransferase from Bacillus sp. AL-6 (1990), J. Ferment. Bioeng., 70, 150-154.
[Akimaru 1991] Akimaru, K.; Yagi, T.; Yamamoto, S. Purification and properties of Bacillus coagulans cyclomaltodextrin glucanotransferase (1991), J. Ferment. Bioeng., 71, 322-328.
[Bovetto 1992a] Bovetto, L.J.; Backer, D.P.; Villette, J.R.; Sicard, P.J.; Bouquelet, S.J.L. Cyclomaltodextrin glucanotransferase from Bacillus circulans E 192. I. Purification and characterization of the enzyme (1992), Biotechnol. Appl. Biochem., 15, 48-58.
[Bovetto 1992b] Bovetto, L.J.; Villette, J.R.; Fontaine, I.F.; Sicard, P.J.; Bouquelet, S.J.L. Cyclomaltodextrin glucanotransferase from Bacillus circulans E 192. II. Action Patterns (1992), Biotechnol. Appl. Biochem., 15, 59-68.
[Fujiwara 1992a] Fujiwara, S.; Kakihara, H.; Sakaguchi, K.; Imanaka, T. Analysis of mutations in cyclodextrin glucanotransferase from Bacillus stearothermophilus which affect cyclization characteristics and thermostability (1992), J. Bacteriol., 174, 7478-7481.
[Fujiwara 1992b] Fujiwara, S.; Kakihara, H.; Woo, K.B.; Lejeune, A.; Kanemoto, M.; Sakaguchi, K.; Imanaka, T. Cyclization characteristics of cyclodextrin glucanotransferase are conferred by the NH2-terminal region of the enzyme (1992), Appl. Environ. Microbiol., 58, 4016-4025.
[Shibuya 1993] Shibuya, T.; Miwa, Y.; Nakano, M.; Yamauchi, T.; Chaen, H.; Sakai, S.; Kurimoto, M. Enzymatic synthesis of a novel trisaccharide, glucosyl lactoside (1993), Biosci. Biotechnol. Biochem., 57, 56-60.
[Tomita 1993] Tomita, K.; Kaneda, M.; Kawamura, K.; Nakanishi, K. Purification and properties of a cyclodextrin glucanotransferase from Bacillus autolyticus 11149 and selective formation of beta-cyclodextrin (1993), J. Ferment. Bioeng., 75, 89-92.
[Villette 1993] Villette, J.R.; Helbecque, N.; Albani, J.R.; Sicard, P.J.; Bouquelet, J.L. Cyclomaltodextrin glucanotransferase from Bacillus circulans E 192: nitration with tetranitromethane (1993), Biotechnol. Appl. Biochem., 17, 205-216.
[Nakamura 1994] Nakamura, A.; Haga, K.; Yamane, K. Four aromatic residues in the active center of cyclodextrin glucanotransferase from alkalophilic Bacillus sp. 1011: effects of replacements on substrate binding and cyclization characteristics (1994), Biochemistry, 33, 9929-9936.
[Ferrarotti 1996] Ferrarotti, S.A.; Rosso, A.M.; Marechal, M.A.; Krymkiewicz, N.; Marechal, L.R. Isolation of two strains (S-R type) of Bacillus circulans and purification of a cyclomaltodextrin-glucanotransferase (1996), Cell. Mol. Biol., 42, 653-657.
[Chung 1998] Chung, H.C.; Yoon, S.H.; Lee, M.J.; Kim, M.J.; Kweon, K.S.; Lee, I.W.; Kim, J.W.; Oh, B.H.; Lee, H.S.; Spiridonova, V.A.; Park, K.H. Characterization of a thermostable cyclodextrin glucanotransferase isolated from Bacillus stearothermophilus ET1 (1998), J. Agric. Food Chem., 46, 952-959.
[Park 1998] Park, D.C.; Kim, T.K.; Lee, Y.H. Characteristics of transglycosylation reaction of cyclodextrin glucanotransferase in the heterogeneous enzyme reaction system using extrusion starch as a glucosyl donor (1998), Enzyme Microb. Technol., 22, 217-222.
[Tonkova 1998] Tonkova, A. Bacterial cyclodextrin glucanotransferase (1998), Enzyme Microb. Technol., 22, 678-686.
[Tachibana 1999] Tachibana, Y.; Kuramura, A.; Shirasaka, N.; Suzuki, Y.; Yamamoto, T.; Fujiwara, S.; Takagi, M.; Imanaka, T. Purification and characterization of an extremely thermostable cyclomaltodextrin glucanotransferase from a newly isolated hyperthermophilic archaeon, a Thermococcus sp (1999), Appl. Environ. Microbiol., 65, 1991-1997.
[Yamamoto 1999] Yamamoto, T.; Shiraki, K.; Fujiwara, S.; Takagi, M.; Fukui, K.; Imanaka, T. In vitro heat effect on functional and conformational changes of cyclodextrin glucanotransferase from hyperthermophilic archaea (1999), Biochem. Biophys. Res. Commun., 265, 57-61.
[Abelyan 2002] Abelyan, V.A.; Balayan, A.M.; Manukyan, L.S.; Afyan, K.B.; Meliksetyan, V.S.; Andreasyan, N.A.; Markosyan, A.A. Characteristics of cyclodextrin production using cyclodextrin glucanotransferases from various groups of microorganisms (2002), Appl. Biochem. Microbiol., 38, 616-624.
[Lee 2002] Lee, S.H.; Kim, Y.W.; Lee, S.; Auh, J.H.; Yoo, S.S.; Kim, T.J.; Kim, J.W.; Kim, S.T.; Rho, H.J.; Choi, J.H.; Kim, Y.B.; Park, K.H. Modulation of cyclizing activity and thermostability of cyclodextrin glucanotransferase and its application as an antistaling enzyme (2002), J. Agric. Food Chem., 50, 1411-1415.
[Rashid 2002] Rashid, N.; Cornista, J.; Ezaki, S.; Fukui, T.; Atomi, H.; Imanaka, T. Characterization of an archaeal cyclodextrin glucanotransferase with a novel C-terminal domain (2002), J. Bacteriol., 184, 777-784.
[Doukyu 2003] Doukyu, N.; Kuwahara, H.; Aono, R. Isolation of Paenibacillus illinoisensis that produces cyclodextrin glucanotransferase resistant to organic solvents (2003), Biosci. Biotechnol. Biochem., 67, 334-340.
[Akita 2004] Akita, M.; Hatada, Y.; Hidaka, Y.; Ohta, Y.; Takada, M.; Nakagawa, Y.; Ogawa, K.; Nakakuki, T.; Ito, S.; Horikoshi, K. Crystallization and preliminary X-ray study of gamma-type cyclodextrin glycosyltransferase from Bacillus clarkii (2004), Acta Crystallogr. Sect. D, 60, 586-587.
[Hirano 2005] Hirano, K.; Ishihara, T.; Ogasawara, S.; Maeda, H.; Abe, K.; Nakajima, T.; Yamagata, Y. Molecular cloning and characterization of a novel gamma-CGTase from alkalophilic Bacillus sp. (2005), Appl. Microbiol. Biotechnol., 70, 193-201.
[Rimphanitchayakit 2005] Rimphanitchayakit, V.; Tonozuka, T.; Sakano, Y. Construction of chimeric cyclodextrin glucanotransferases from Bacillus circulans A11 and Paenibacillus macerans IAM1243 and analysis of their product specificity (2005), Carbohydr. Res., 340, 2279-2289.
[Lee 2003] Lee, K.W.; Shin, H.D.; Lee, Y.H. Catalytic function and affinity purification of site-directed mutant beta-cyclodextrin glucanotransferase from alkalophilic Bacillus firmus var. alkalophilus (2003), J. Mol. Catal. B, 26, 157-165.
[Sian 2004] Sian, H.K.; Said, M.; Hassan, O.; Kamaruddin, K.; Ismail, A.F.; Rahman, R.A.; Mahmood, N.A.N.; Illias, R.M. Purification and characterization of cyclodextrin glucanotransferase from alkalophilic Bacillus sp. G1 (2004), Proc. Biochem., 40, 1101-1111.
[Kim 2005] Kim, S.G.; Kweon, D.H.; Lee, D.H.; Park, Y.C.; Seo, J.H. Coexpression of folding accessory proteins for production of active cyclodextrin glycosyltransferase of Bacillus macerans in recombinant Escherichia coli (2005), Protein Expr. Purif., 41, 426-432.
[Qi 2005] Qi, Q.; Zimmermann, W. Cyclodextrin glucanotransferase: from gene to applications (2005), Appl. Microbiol. Biotechnol., 66, 475-485.
[Rahman 2006] Rahman, K.; Illias, R.M.; Hassan, O.; Mahmood, N.A.; Rashid, N.A. Molecular cloning of a cyclodextrin glucanotransferase gene from alkalophilic Bacillus sp. TS1-1 and characterization of the recombinant enzyme (2006), Enzyme Microb. Technol., 39, 74-84.
[Jeang 2005] Jeang, C.L.; Lin, D.G.; Hsieh, S.H. Characterization of cyclodextrin glycosyltransferase of the same gene expressed from Bacillus macerans, Bacillus subtilis, and Escherichia coli (2005), J. Agric. Food Chem., 53, 6301-6304.
[Rha 2005] Rha, C.; Lee, D.; Kim, S.; Min, W.; Byun, S.; Kweon, D.; Han, N.S.; Seo, J. Production of cyclodextrin by poly-lysine fused Bacillus macerans cyclodextrin glycosyltransferase immobilized on cation exchanger (2005), J. Mol. Catal. B, 34, 39-43.
[Vassileva 2007] Vassileva, A.; Atanasova, N.; Ivanova, V.; Dhulster, P.; Tonkova, A. Characterisation of cyclodextrin glucanotransferase from Bacillus circulans ATCC 21783 in terms of cyclodextrin production (2007), Ann. Microbiol., 57, 609-615.
[Alves-Prado 2007] Alves-Prado, H.F.; Gomes, E.; da Silva, R. Purification and characterization of a cyclomaltodextrin glucanotransferase from Paenibacillus campinasensis strain H69-3 (2007), Appl. Biochem. Biotechnol., 137-140, 41-55.
[Jemli 2007] Jemli, S.; Ben Messaoud, E.; Ayadi-Zouari, D.; Naili, B.; Khemakhem, B.; Bejar, S. A beta-cyclodextrin glycosyltransferase from a newly isolated Paenibacillus pabuli US132 strain: purification, properties and potential use in bread-making (2007), Biochem. Eng. J., 34, 44-50.
[Kelly 2008a] Kelly, R.M.; Leemhuis, H.; Rozeboom, H.J.; van Oosterwijk, N.; Dijkstra, B.W.; Dijkhuizen, L. Elimination of competing hydrolysis and coupling side reactions of a cyclodextrin glucanotransferase by directed evolution (2008), Biochem. J., 413, 517-525.
[Vollu 2008] Vollu, R.E.; da Mota, F.F.; Gomes, E.A.; Seldin, L. Cyclodextrin production and genetic characterization of cyclodextrin glucanotranferase of Paenibacillus graminis (2008), Biotechnol. Lett., 30, 929-935.
[Lee 2007] Lee, M.H.; Yang, S.J.; Kim, J.W.; Lee, H.S.; Kim, J.W.; Park, K.H. Characterization of a thermostable cyclodextrin glucanotransferase from Pyrococcus furiosus DSM3638 (2007), Extremophiles, 11, 537-541.
[Charoensakdi 2007] Charoensakdi, R.; Murakami, S.; Aoki, K.; Rimphanitchayakit, V.; Limpaseni, T. Cloning and expression of cyclodextrin glycosyltransferase gene from Paenibacillus sp. T16 isolated from hot spring soil in northern Thailand (2007), J. Biochem. Mol. Biol., 40, 333-340.
[Kelly 2008b] Kelly, R.M.; Leemhuis, H.; Gaetjen, L.; Dijkhuizen, L. Evolution toward small molecule inhibitor resistance affects native enzyme function and stability, generating acarbose-insensitive cyclodextrin glucanotransferase variants (2008), J. Biol. Chem., 283, 10727-10734.
[Jemli 2008] Jemli, S.; Ben Messaoud, E.; Ben Mabrouk, S.; Bejar, S. The cyclodextrin glycosyltransferase of Paenibacillus pabuli US132 strain: molecular characterization and overproduction of the recombinant enzyme (2008), J. Biomed. Biotechnol., 2008, 692573.
[Go 2007] Go, Y.H.; Kim, T.K.; Lee, K.W.; Lee, Y.H. Functional characteristics of cyclodextrin glucanotransferase from alkalophilic Bacillus sp. BL-31 highly specific for intermolecular transglycosylation of bioflavonoids (2007), J. Microbiol. Biotechnol., 17, 1550-1553.
[Son 2008] Son, Y.J.; Rha, C.S.; Park, Y.C.; Shin, S.Y.; Lee, Y.S.; Seo, J.H. Production of cyclodextrins in ultrafiltration membrane reactor containing cyclodextrin glycosyltransferase from Bacillus macerans (2008), J. Microbiol. Biotechnol., 18, 725-729.
[Moriwaki 2007] Moriwaki, C.; Costa, G.L.; Pazzetto, R.; Zanin, G.M.; Moraes, F.F.; Portilho, M.; Matioli, G. Production and characterization of a new cyclodextrin glycosyltransferase from Bacillus firmus isolated from Brazilian soil (2007), Process Biochem., 42, 1384-1390.
[Li 2009a] Li, Z.; Zhang, J.; Wang, M.; Gu, Z.; Du, G.; Li, J.; Wu, J.; Chen, J. Mutations at subsite -3 in cyclodextrin glycosyltransferase from Paenibacillus macerans enhancing alpha-cyclodextrin specificity (2009), Appl. Microbiol. Biotechnol., 83, 483-490.
[Kelly 2009] Kelly, R.M.; Dijkhuizen, L.; Leemhuis, H. The evolution of cyclodextrin glucanotransferase product specificity (2009), Appl. Microbiol. Biotechnol., 84, 119-133.
[Li 2010a] Li, Z.; Gu, Z.; Wang, M.; Du, G.; Wu, J.; Chen, J. Delayed supplementation of glycine enhances extracellular secretion of the recombinant alpha-cyclodextrin glycosyltransferase in Escherichia coli (2010), Appl. Microbiol. Biotechnol., 85, 553-561.
[Leemhuis 2010] Leemhuis, H.; Kelly, R.M.; Dijkhuizen, L. Engineering of cyclodextrin glucanotransferases and the impact for biotechnological applications (2010), Appl. Microbiol. Biotechnol., 85, 823-835.
[Savergave 2008] Savergave, L.; Dhule, S.; Jogdand, V.; Nene, S.; Gadre, R. Production and single step purification of cyclodextrin glycosyltransferase from alkalophilic Bacillus firmus by ion exchange chromatography (2008), Biochem. Eng. J., 39, 510-515.
[Moriwaki 2009] Moriwaki, C.; Ferreira, L.; Rodella, J.; Matioli, G. A novel cyclodextrin glycosyltransferase from Bacillus sphaericus strain 41: production, characterization and catalytic properties (2009), Biochem. Eng. J., 48, 124-131.
[Zhao 2008] Zhao, H.; Naito, H.; Ueda, Y.; Okada, K.; Sadagane, K.; Izumi, M.; Nakajima, S.; Baba, N. Cyclomaltodextrin glucanotransferase-catalyzed transglycosylation from dextrin to alkanol maltosides (2008), Biosci. Biotechnol. Biochem., 72, 3006-3010.
[Kuo 2009] Kuo, C.C.; Lin, C.A.; Chen, J.Y.; Lin, M.T.; Duan, K.J. Production of cyclodextrin glucanotransferase from an alkalophilic Bacillus sp. by pH-stat fed-batch fermentation (2009), Biotechnol. Lett., 31, 1723-1727.
[Lo 2009] Lo, P.; Tan, C.; Hassan, O.; Ahmad, A.; Mahadi, N.; Illias, R. Improvement of excretory overexpression for Bacillus sp. G1 cyclodextrin glucanotransferase (CGTase) in recombinant Escherichia coli through medium optimization (2009), Biotechnology, 8, 184-193.
[Yoon 2009] Yoon, S.H.; Bruce Fulton, D.; Robyt, J.F. Synthesis of dopamine and L-DOPA-alpha-glycosides by reaction with cyclomaltohexaose catalyzed by cyclomaltodextrin glucanyltransferase (2009), Carbohydr. Res., 344, 2349-2356.
[Costa 2009] Costa, H.; del Canto, S.; Ferrarotti, S.; de Jimenez Bonino, M.B. Structure-function relationship in cyclodextrin glycosyltransferase from Bacillus circulans DF 9R (2009), Carbohydr. Res., 344, 74-79.
[Li 2009c] Li, Z.F.; Zhang, J.Y.; Sun, Q.; Wang, M.; Gu, Z.B.; Du, G.C.; Wu, J.; Chen, J. Mutations of lysine 47 in cyclodextrin glycosyltransferase from Paenibacillus macerans enhance beta-cyclodextrin specificity (2009), J. Agric. Food Chem., 57, 8386-8391.
[Han 2013a] Han, R.; Liu, L.; Shin, H.D.; Chen, R.R.; Du, G.; Chen, J. Site-saturation engineering of lysine 47 in cyclodextrin glycosyltransferase from Paenibacillus macerans to enhance substrate specificity towards maltodextrin for enzymatic synthesis of 2-O-D-glucopyranosyl-L-ascorbic acid (AA-2G) (2013), Appl. Microbiol. Biotechnol., 97, 5851-5860.
[Bautista 2012] Bautista, V.; Esclapez, J.; Perez-Pomares, F.; Martinez-Espinosa, R.M.; Camacho, M.; Bonete, M.J. Cyclodextrin glycosyltransferase: a key enzyme in the assimilation of starch by the halophilic archaeon Haloferax mediterranei (2012), Extremophiles, 16, 147-159.
[Goh 2012a] Goh, P.H.; Illias, R.M.; Goh, K.M. Rational mutagenesis of cyclodextrin glucanotransferase at the calcium binding regions for enhancement of thermostability (2012), Int. J. Mol. Sci., 13, 5307-5323.
[Goh 2012b] Goh, P.; Illias, R.; Goh, K. Domain replacement to elucidate the role of B domain in CGTase thermostability and activity (2012), Process Biochem., 47, 2123-2130.
[Yue 2013] Yue, Y.; Liu, S.; Li, H.; Song, B.; Xie, T.; Sun, Y.; Chao, Y.; Qian, S. Crystallization and preliminary X-ray diffraction studies of Tyr167His mutant alpha-cyclodextrin glucanotransferase from Bacillus macerans (2013), Acta Crystallogr. Sect. F, 69, 1186-1189.
[Koo 2015] Koo, Y.; Lee, H.; Jeon, H.; Choi, H.; Choung, W.; Shim, J. Development and characterization of cyclodextrin glucanotransferase as a maltoheptaose-producing enzyme using site-directed mutagenesis (2015), Protein Eng. Des. Sel., 28, 531-537.
[Wang 2017] Wang, H.; Zhou, W.; Li, H.; Rie, B.; Piao, C. Improved activity of beta-cyclodextrin glycosyltransferase from Bacillus sp. N-227 via mutagenesis of the conserved residues (2017), 3 Biotech, 7, 149 .
[Han 2020] Han, R.; Ni, J.; Zhou, J.; Dong, J.; Xu, G.; Ni, Y. Engineering of cyclodextrin glycosyltransferase reveals pH-regulated mechanism of enhanced long-chain glycosylated sophoricoside specificity (2020), Appl. Environ. Microbiol., 86, e00004-20 .
[Tao 2020] Tao, X.; Su, L.; Wang, L.; Chen, X.; Wu, J. Improved production of cyclodextrin glycosyltransferase from Bacillus stearothermophilus NO2 in Escherichia coli via directed evolution (2020), Appl. Microbiol. Biotechnol., 104, 173-185 .
[Chen 2018] Chen, S.; Li, Z.; Gu, Z.; Hong, Y.; Cheng, L.; Holler, T.P.; Li, C. Leu600 mutations decrease product inhibition of the beta-cyclodextrin glycosyltransferase from Bacillus circulans STB01 (2018), Int. J. Biol. Macromol., 115, 1194-1201 .
[Li 2016b] Li, Z.; Huang, M.; Gu, Z.; Holler, T.; Cheng, L.; Hong, Y.; Li, C. Asp577 mutations enhance the catalytic efficiency of cyclodextrin glycosyltransferase from Bacillus circulans (2016), Int. J. Biol. Macromol., 83, 111-116 .
[Koh 2016] Koh, D.W.; Park, M.O.; Choi, S.W.; Lee, B.H.; Yoo, S.H. Efficient biocatalytic production of cyclodextrins by combined action of amylosucrase and cyclodextrin glucanotransferase (2016), J. Agric. Food Chem., 64, 4371-4375 .
[Huang 2016] Huang, M.; Ren, J.; Li, C.; Gu, Z.; Hong, Y.; Cheng, L.; Li, Z. Double mutations enhance beta-cyclization activity of cyclodextrin glycosyltransferase from Bacillus circulans (2016), J. Mol. Catal. B, 133, S100-S105 .
[Sonnendecker 2019b] Sonnendecker, C.; Melzer, S.; Zimmermann, W. Engineered cyclodextrin glucanotransferases from Bacillus sp. G-825-6 produce large-ring cyclodextrins with high specificity (2019), MicrobiologyOpen, 8, e00757 .
[Li 2017b] Li, Y.; Wei, L.; Zhu, Z.; Li, S.; Wang, J.; Xin, Q.; Wang, H.; Lu, F.; Qin, H. Rational design to change product specificities and thermostability of cyclodextrin glycosyltransferase from Paenibacillus sp. (2017), RSC Adv., 7, 13726-13732 .